Interleukin-21 receptor
Class: catalytic receptor
Family: IL-2 receptor family
Subunits: Interleukin 21 receptor|Interleukin-2 receptor subunit γ

Ligands:
- Endogenous: IL-21 [IL21] (agonist; human)